Pathway: chitin degradation
Organism: Proteus mirabilis (strain HI4320)

Class: Glycan degradation

Member: Chitooligosaccharide deacetylase, gene chbG (PMI2951), UniProt B4EZQ3, EC 3.5.1.105
  N,N'-diacetylchitobiose + H2O = N-acetyl-beta-D-glucosaminyl-(1->4)-D-glucosamine + acetate [RHEA:27469]
  diacetylchitobiose-6'-phosphate + H2O = N'-monoacetylchitobiose-6'-phosphate + acetate [RHEA:35083]
  Cofactors: Mg(2+)
  Location: Cytoplasm
  Evidence for the pathway: by sequence model
